Regulon: ArgR regulon
Organism: Shewanella oneidensis MR-1
Source: RegPrecise 3
Regulator type: Transcription factor
Regulation mode: repressor (activator)
Size: 39 genes in 22 operons
Method: comparative genomics reconstruction; positions are relative to the first gene's start codon
Biological process: Arginine degradation; Arginine biosynthesis
Effector: Arginine
Regulator family: ArgR
Regulator locus tag: SO0769
Regulog: ArgR - Shewanellaceae

Regulated operons:
- astB. Sites: AGTCACTTTTTAATCAAA at -227 (score 4); AAGAAATAGTTATGCATT at -142 (score 3.6); TTTGAATAAATAATAACC at -40 (score 4.1). Genes: astB (SO_2706): Succinylarginine dihydrolase (EC 3.5.3.23).
- SO1915. Site: GCTGAATAAATATTAAAA at -63 (score 4.6). Genes: SO1915 (SO_1915): Serine protease, subtilase family.
- SO3392. Sites: ATTGAACAAACATTCAAA at -84 (score 4.6); CTTGAATGATCATTCAAA at -60 (score 4.6). Genes: SO3392 (SO_3392): NADH-dependent flavin oxidoreductase, Oye family.
- astC-astA-astD-SO0620. Sites: ATTGTGTAGTTATTCATA at -307 (score 4.1); TCTGACTAAATATGCTAA at -247 (score 4). Genes: astC (SO_0617): Acetylornithine aminotransferase (EC 2.6.1.11) / N-succinyl-L,L-diaminopimelate aminotransferase (EC 2.6.1.17) / Succinylornithine transaminase (EC 2.6.1.81); astA (SO_0618): Arginine N-succinyltransferase (EC 2.3.1.109); astD (SO_0619): Succinylglutamic semialdehyde dehydrogenase (EC 1.2.1.71); SO0620 (SO_0620): Conserved hypothetical protein.
- argC. Sites: ATTGAAATATTAAGTAGT at -327 (score 3.6); TAAAAATATATATTCACA at -249 (score 4); AGTGAATAAAATAACAAG at -127 (score 3.7). Genes: argC (SO_0275): N-acetyl-gamma-glutamyl-phosphate reductase (EC 1.2.1.38).
- argB-argF-argG-argH. Site: AGTGCATAAAGATTCACT at -60 (score 4.9). Genes: argB (SO_0276): Acetylglutamate kinase (EC 2.7.2.8); argF (SO_0277): Ornithine carbamoyltransferase (EC 2.1.3.3); argG (SO_0278): Argininosuccinate synthase (EC 6.3.4.5); argH (SO_0279): Argininosuccinate lyase (EC 4.3.2.1).
- argA. Sites: TTTGAAAATATAAGCACT at -141 (score 4.3); GGTGAATTAAAATGCAAT at -79 (score 5.4). Genes: argA (SO_4245): N-acetylglutamate synthase (EC 2.3.1.1).
- recN. Sites: ACTGTATATAAAATCAGT at -71 (score 4.6); ACTGTTTATCAATACAGT at -49 (score 3.7). Genes: recN (SO_3462): DNA repair protein RecN.
- mcp(Arg). Site: TGTGAATATATATGCAAT at -286 (score 5.5). Genes: mcp(Arg) (SO_4466): Methyl-accepting chemotaxis protein.
- SO1443. Site: TATGCATATTAATTCAGA at -299 (score 5.2). Genes: SO1443 (SO_1443): Conserved hypothetical protein.
- SO4732. Site: TTTAAATTCACATTCAGT at -106 (score 4.2). Genes: SO4732 (SO_4732): Conserved hypothetical protein.
- ggt2. Site: AATGAAAATAAATTCAGG at -25 (score 4.7). Genes: ggt2 (SO_1952): Gamma-glutamyltranspeptidase (EC 2.3.2.2).
- speF-potE-SO0312. Site: TCTGCATTTTTATGCAAA at -736 (score 5.1). Genes: speF (SO_0314): Ornithine decarboxylase (EC 4.1.1.17); potE (SO_0313): Putrescine/proton symporter, putrescine/ornithine antiporter PotE; SO0312 (SO_0312): Predicted outer membrane porin.
- SO0762. Site: TGTGCCTAAAAATGCACC at -195 (score 4.6). Genes: SO0762 (SO_0762): Isochorismate hydrolase (EC 3.3.2.1).
- gltB-gltD. Sites: AAAGAATAACAATTCACT at -359 (score 4.5); TTTGCAATAAAAATCACT at -313 (score 4.3). Genes: gltB (SO_1325): Glutamate synthase [NADPH] large chain (EC 1.4.1.13); gltD (SO_1324): Glutamate synthase [NADPH] small chain (EC 1.4.1.13).
- omp(Arg). Sites: TATGCATATTTTTTCATT at -383 (score 4.7); TATGTGTAAGCATTCAAT at -204 (score 3.7). Genes: omp(Arg) (SO_2427): TonB-dependent receptor.
- argR. Site: ATTGCATTTTTATTCAGT at -93 (score 5.5). Genes: argR (SO_0769): Arginine metabolism transcriptional regulator ArgR.
- potF-potG-potH-potI. Site: TTTGCTTGTTAATGCAAG at -226 (score 4.2). Genes: potF (SO_1270): Putrescine ABC transporter, substrate-binding protein (TC 3.A.1.11.2); potG (SO_1271): Putrescine ABC transporter, ATP-binding protein (TC 3.A.1.11.2); potH (SO_1272): Putrescine ABC transporter, permease protein 1 (TC 3.A.1.11.2); potI (SO_1273): Putrescine ABC transporter, permease protein 2 (TC 3.A.1.11.2).
- SO2753. Sites: AATGCATTTGCAATCAAC at -445 (score 4.1); AATGCATAAAAATACACT at -173 (score 5). Genes: SO2753 (SO_2753): Prolyl endopeptidase (EC 3.4.21.26).
- artI-artQ-artM. Sites: AATGAATTTTTAGTCACA at -97 (score 5.1); AAAGCATAATTATTGACA at -76 (score 4). Genes: artI (SO_1044): Arginine ABC transporter, substrate-binding protein; artQ (SO_1043): Arginine ABC transporter, permease protein; artM (SO_1042): Arginine ABC transporter, ATP-binding protein.
- argW. Site: GTTGAATGAAAATGCAGC at -99 (score 4.8). Genes: argW (SO_1245): Predicted arginine uptake transporter, COG3314 family.
- ilvG-ilvM-ilvD-ilvA. Site: CGTGATTATTAAATCACA at -216 (score 4.2). Genes: ilvG (SO_4347): Acetolactate synthase large subunit (EC 2.2.1.6); ilvM (SO_4346): Acetolactate synthase small subunit (EC 2.2.1.6); ilvD (SO_4345): Dihydroxy-acid dehydratase (EC 4.2.1.9); ilvA (SO_4344): Threonine dehydratase biosynthetic (EC 4.3.1.19).
